Kinetic measurements of one enzymatic reaction
Bacillus subtilis: subtilisin (EC 3.4.21.62). Source: Subtilisin from Bacillus subtilis strain 72. The influence of substrate structure, temperature and pH on catalytic properties (PMID 1737049).
  forward direction; rate law Michaelis-Menten; pH 8.5, 25 °C; kcat/Km(Benzyloxycarbonyl-Val-Leu-p-nitroanilide) 7260 M^-1 s^-1, Km(Benzyloxycarbonyl-Val-Leu-p-nitroanilide) 4.09e-06 M, kcat 0.03 s^-1

Reaction: H2O + Benzyloxycarbonyl-Val-Leu-p-nitroanilide <-> 4-Nitroaniline + Benzyloxycarbonyl-Val-Leu (SABIO-RK)